ERK (ERK - MAPKs)
Signalling relations curated in SPIKE. Organism: Homo sapiens.
ERK signaling pathway plays a key role in several steps of tumorigenesis including cancer cell proliferation, migration, and invasion.

Family with members: MAPK1, MAPK3, MAPK4, MAPK6, MAPK7, ERK1/2
Upstream: DAPK1 inhibits (-) ERK by physical interaction, acting on MAPK6 [Chen 2005, PMID 15616583]
Upstream: DUSP1 inhibits (-) ERK by dephosphorylation [Liu 2005, PMID 16081065]
Upstream: DUSP4 inhibits (-) ERK by dephosphorylation [Zhang 2001, PMID 11165042]
Upstream: HSP70 activates (+) ERK by physical interaction, acting on MAPK6 [Lanneau 2008, PMID 18266962]
Upstream: MAP2K2 activates (+) ERK by phosphorylation, acting on MAPK6 [Junttila 2008, PMID 18039929]
Upstream: MKK1/2 activates (+) ERK by phosphorylation. Phosphorylation on Thr185 and Tyr187 [Payne 1991, PMID 1849075] [Chung 2006, PMID 17053865] [Crews 1992, PMID 1381507]
Upstream: MAP2K1 activates (+) ERK by phosphorylation, acting on MAPK6 [Zheng 2006, PMID 16251502]
Upstream: DUSP6 inhibits (-) ERK by dephosphorylation, acting on MAPK6 [Chan 2008, PMID 18632752]
Downstream: ERK inhibits (-) BRAF by phosphorylation [Ritt 2010, PMID 19933846]
Downstream: ERK activates (+) DAPK1 by phosphorylation [Chen 2005, PMID 15616583]
Downstream: ERK activates (+) RPS6KA3 by phosphorylation [Smith 1999, PMID 9915826] [Zhao 1996, PMID 8939914]
Downstream: ERK activates (+) RPS6KA1 by phosphorylation [Dalby 1998, PMID 9430688] [Zhao 1996, PMID 8939914] [Smith 1999, PMID 9915826] [Grove 1993, PMID 7688567]
Downstream: ERK inhibits (-) TSC2 by phosphorylation [Tee 2003, PMID 12867426] [Ma 2005, PMID 15851026] [Kwiatkowski 2005, PMID 16244323]
Downstream: ERK activates (+) RSK1/2 by phosphorylation, acting on RPS6KA1 [Zhao 1996, PMID 8939914] [Dalby 1998, PMID 9430688] [Grove 1993, PMID 7688567] [Smith 1999, PMID 9915826]
Downstream: ERK activates (+) ETS1 by phosphorylation [Fahrenholz 2009, PMID 19576207]
Downstream: ERK activates (+) PTGS1 by transcription regulation [Naor 2007, PMID 17138645]
Downstream: ERK activates (+) PTGS2 by transcription regulation. Arnon coment: the regulation is indirect [Naor 2007, PMID 17138645]
Downstream: ERK activates (+) NFkB by transcription regulation, acting on NFKB1 [Naor 2007, PMID 17138645]
Downstream: ERK activates (+) RUNX1 by phosphorylation [Hamelin 2006, PMID 16368886]
Downstream: ERK activates (+) CAD by phosphorylation [Chang 2001, PMID 11242034]
Downstream: ERK activates (+) ELK1 by phosphorylation [Buchwalter 2004, PMID 14693367]
Downstream: ERK activates (+) HIF1A by phosphorylation [Mottet 2003, PMID 12447987]
Downstream: ERK activates (+) RPTOR by phosphorylation. ERK1 and ERK2 [Carriere 2011, PMID 21071439]
Downstream: ERK activates (+) TARBP2 by phosphorylation [Paroo 2009, PMID 19804757]
Downstream: ERK inhibits (-) IRS1 by dephosphorylation [Gao 2003, PMID 12714600] [Engelman 2000, PMID 11043572]
Downstream: ERK activates (+) MKNK2 by phosphorylation [Klann 2004, PMID 15550948]
Downstream: ERK activates (+) MKNK1 by phosphorylation [Klann 2004, PMID 15550948]
Downstream: ERK activates (+) MYC by phosphorylation [Lee 2008, PMID 18463697]
Downstream: ERK activates (+) ETV1 by phosphorylation [Janknecht 1996, PMID 8657129]
Downstream: ERK activates (+) EGR1 [Zhang 2001, PMID 11165042]
Downstream: ERK activates (+) FSHB [Bonfil 2004, PMID 14736735]
Downstream: ERK activates (+) LHB [Harris 2002, PMID 11861527]
Downstream: ERK activates (+) ATF3 [Xie 2005, PMID 15961508]
Downstream: ERK activates (+) NFKB1 by phosphorylation [Naor 2007, PMID 17138645]
Downstream: ERK activates (+) STAT3 by phosphorylation [Liu 2006, PMID 17008315]
Downstream: ERK activates (+) FOS [Liu 2002, PMID 11875099] [Cesnjaj 1994, PMID 7518388]
Downstream: ERK activates (+) TP53 by phosphorylation [She QB 2000, PMID 10781582]